Protein expression profile changes of lung tissue in patients with pulmonary hypertension
Protein expression profile changes of lung tissue in patients with pulmonary hypertension. Min Wu, et al. PeerJ. 2020;8:e8153. PMC6996500, F6

Upregulated proteins are highlighted in red boxes.

Candidate Homo sapiens genes, from OCR of the figure and alias matching: SGCB, DMD, MYL3, MYL2, IGF1
